Target: LRRFIP2
Organism: Homo sapiens
Identifier: Q9Y608
Protein name: Leucine-rich repeat flightless-interacting protein 2

Regulation collected from pathway and interaction resources:
AR (Androgen receptor) regulates transcription of LRRFIP2 [HTRIdb; PMID 20610535]
FOXP3 (Forkhead box protein P3) regulates transcription of LRRFIP2 [HTRIdb; PMID 20554955]
Binding partners, no direction known: ATPAF2 [HINT, IntAct; PMID 25910212, 25416956, 31515488]; CFTR [HINT, SPIKE; PMID 17110338, 26618866, 29924966, 17145710]; DVL1 [SPIKE; PMID 15677333]; FLII [HINT, HPRD, Lit-BM-17; PMID 10366446, 33961781, 19265123]

Intercellular roles and location: intracellular
SignaLink pathways: WNT